Reaction: 2 Plastoquinol (MNXM145595) + O2 (MNXM735438) = 2 Plastoquinone (MNXM145596) + 2 H2O (WATER)
Not balanced or not checked.
Compounds:
- Plastoquinol (MNXM145595; biggM:pqh2)
- O2 (MNXM735438; chebi:15379), O2, charge 0, SMILES O=O
- Plastoquinone (MNXM145596; biggM:pq)
- H2O (WATER; mnx:WATER), H2O, charge 0, SMILES [H]O[H]

The same reaction in each source database:
- BiGG: H2O H2O + Plastoquinone = 0.5 O2 O2 + Plastoquinol
- BiGG: Plastoquinone + H2O H2O = Plastoquinol + 0.5 O2 O2

Names: Cytochrome oxidase bd (plastocianine-8 2 protons) (periplasm); Cytochrome oxidase bd (plastocianine-8 2 protons) (lumen)

Source identifiers: BiGG CYTBDpp_1, BiGG CYTBDu
MetaNetX MNXR97033
